SNARE complex (Stx1a, Snap25, Vamp2)
Rattus norvegicus, CORUM

SNARE complexes are major players in secretory and endocytic vesicular transport. For vesicular fusion, vesicular bound v-SNARE proteins (e.g. synaptobrevin/VAMP) and membrane bound t-SNARE proteins (e.g. syntaxin and SNAP-25) form a ternary complex which performs the fusion of vesicle and membrane.

Functions: vesicle fusion; synaptic vesicle transport; synaptic vesicle exocytosis; plasma membrane
Purification: chromatography technologies
Reference: PMID 9177194

Subunits (3):
- Snap25 (synaptosome associated protein 25): Synaptosomal-associated protein 25
- Stx1a (syntaxin 1A): Syntaxin-1A
- Vamp2 (vesicle-associated membrane protein 2): Vesicle-associated membrane protein 2
